# SEC59, Sec59p (Saccharomyces cerevisiae S288c)

Lipid-related gene in the LIPID MAPS Proteome Database (LMP007013). Gene ID 855026. UniProt P20048.

Synonyms: -
Alternate names: Sec59p
EC Number: 2.7.1.108
Catalytic Activity: CTP + dolichol = CDP + dolichyl phosphate.
Function: Involved in the synthesis of the sugar donor Dol-P-Man which is required in the synthesis of N-linked and O-linked oligosaccharides and for that of GPI anchors. It is required for spore germination. Has an essential role in cellular metabolism.
Pathway: Protein modification; protein glycosylation.
Similarity: Belongs to the polyprenol kinase family. {ECO:0000305}.
Subcellular Location: Endoplasmic reticulum membrane {ECO:0000305}.
KEGG pathways: Metabolic pathways; N-Glycan biosynthesis
Reactome pathways: Synthesis of Dolichyl-phosphate
GO function: dolichol kinase activity (IMP)
GO process: dolichyl monophosphate biosynthetic process (IEA); protein glycosylation (IMP)
GO component: endoplasmic reticulum membrane (IDA); integral component of endoplasmic reticulum membrane (IEA)
Domains: Dolichol kinase; Phosphatidate cytidylyltransferase